Pathway figure: Gene expression with significant Kyoto Encyclopedia of Genes and Genomes (KEGG) pathways at the ileum
Paper: Multi-omics integrated approach reveals host-microbiome interactions
in the adaptive mechanisms of weaning piglets. Ji-Yeong Lee, et al. J Anim Sci Technol. 2026 Mar;68(2). PMC13071673, F11

Caption: (A) Viral protein interaction with cytokine and cytokine receptor pathway. (B) T cell receptor signaling pathway. The color scale represents Log2 fold change values (|Log2FC| ≥ 1, FDR < 0.05), with red indicating upregulation and blue indicating downregulation. FDR, false discovery rate
